EC 3.7.1.11: cyclohexane-1,2-dione hydrolase

Class: Hydrolases (EC 3.-.-.-) > Acting on carbon-carbon bonds (EC 3.7.-.-) > In ketonic substances (EC 3.7.1.-)
Reaction catalysed:
- cyclohexan-1,2-dione + H2O = 6-oxohexanoate + H(+)
Rhea reactions: cyclohexan-1,2-dione + H2O = 6-oxohexanoate + H(+) (RHEA:26514)
Comments:
- Highly specific; does not act on cyclohexanone or cyclohexane-1,3-dione as substrate.
Cofactors recorded on its proteins: Mg(2+) (1), thiamine diphosphate (1), FAD (1)

Swiss-Prot proteins (1 in 1 organisms):
- Azoarcus sp: P0CH62
